Curated chemical-gene interactions, Comparative Toxicogenomics Database
Organism: Rattus norvegicus

The compound results in decreased expression of mRNA:
- Ghrh, Sst (PMID 9053782)
- Smad6, Smad7 (PMID 23137853)
- Tnf (PMID 21692635)

The compound results in decreased secretion of protein:
- Gh1 (PMID 9053782)
- INS (PMID 8261660)
- Prl (PMID 1322274)

The compound results in increased expression of protein:
- Bax (PMID 15046398)
- Tnfrsf1b (PMID 21692635)

The compound affects the expression of protein:
- Gpt, Hmox1 (PMID 25338529)

The compound results in increased expression of mRNA:
- Tnfrsf1a, Tnfrsf1b (PMID 21692635)

The compound affects the expression of mRNA:
- Hmox1 (PMID 25338529)

The compound results in decreased expression of protein:
- Prl (PMID 1322274)

Interactions in context:
- the compound inhibits the reaction [Carbon Tetrachloride results in increased expression of ACTA2 protein] (PMID 12890342)
- [Bromocriptine co-treated with the compound] results in increased expression of BAX protein (PMID 15046398)
- the compound inhibits the reaction [FSHB protein results in increased expression of CYP11A1 mRNA] (PMID 23137853)
- the compound inhibits the reaction [FSHB protein results in increased abundance of Cyclic AMP] (PMID 23137853)
- the compound inhibits the reaction [FSHB protein results in increased abundance of Estradiol] (PMID 23137853)
- the compound inhibits the reaction [FSHB protein results in increased abundance of Progesterone] (PMID 23137853)
- the compound inhibits the reaction [FSHB protein results in increased expression of HSD3B2 mRNA] (PMID 23137853)
- the compound inhibits the reaction [FSHB protein results in increased expression of STAR mRNA] (PMID 23137853)
- [the compound co-treated with Sodium Glutamate] results in decreased expression of and results in decreased secretion of GH1 protein (PMID 9053782)
- [Sodium Glutamate co-treated with the compound] results in decreased expression of GHRH mRNA (PMID 9053782)
- Colforsin inhibits the reaction [the compound results in decreased secretion of PRL protein] (PMID 1322274)
- the compound inhibits the reaction [Colforsin results in increased expression of PRL protein] (PMID 1322274)
- Pertussis Toxin inhibits the reaction [the compound results in decreased secretion of PRL protein] (PMID 1322274)
- the compound inhibits the reaction [Carbon Tetrachloride results in increased expression of TGFB1 protein] (PMID 12890342)

Effects on cell and tissue processes:
- the compound results in increased apoptotic process, in Kupffer Cells (PMID 21692635)
- the compound inhibits the reaction [Colforsin results in increased cell population proliferation], in Pituitary Gland, Tumor Cells, Cultured (PMID 1322274)
- the compound results in decreased cell population proliferation, in Pituitary Gland, Tumor Cells, Cultured (PMID 1322274)
- the compound results in decreased cell population proliferation, in Bile Ducts, Epithelial Cells (PMID 8256850)
- Pertussis Toxin inhibits the reaction [the compound results in decreased cell population proliferation], in Pituitary Gland, Tumor Cells, Cultured (PMID 1322274)
- the compound results in decreased membrane lipid catabolic process, in Spinal Cord (PMID 18407497)

Compound: Octreotide (MeSH D015282)
